Relations of Homo sapiens KNSTRN in Comparative Toxicogenomics Database, through Pathway Commons
Pathway Commons computed the links between genes from records about chemicals. Many just mean that two genes share a chemical or a treatment in the cited papers.

KNSTRN has its state changed by AQP7 [PMID 11972053, 32406909]; AQP9 [PMID 11972053, 19341753, 32406909]; AS3MT [PMID 28537708, 32406909]; CTSL [PMID 23968587, 32406909]; GSTO1 [PMID 16930657, 32406909]; PNP [PMID 12928150, 19248796, 32406909]; SLCO1B1 [PMID 16479312, 32406909].
KNSTRN is affected by (-)-epigallocatechin 3-gallate [PMID 22079256]; 17beta-estradiol [PMID 19167446]; 2-palmitoylglycerol [PMID 37199045]; Dasatinib [PMID 20579391]; Enterolactone [PMID 19167446]; FR900359 [PMID 37730182]; Lactic Acid [PMID 30851411]; Resveratrol [PMID 19167446]; acrolein [PMID 32699268]; all-trans-retinoic acid [PMID 33167477]; alpha-pinene [PMID 32699268]; arsenite(3-) [PMID 32406909]; benzo[a]pyrene [PMID 27901495]; benzo[a]pyrene diol epoxide I [PMID 19150397, 20382639]; bisphenol A [PMID 25181051, 29275510, 30816183, 31129395, 32528016, 34947998]; cadmium atom [PMID 24376830]; calcitriol [PMID 21592394]; cisplatin [PMID 25270620, 27594783]; copper(II) oxide [PMID 22077320]; copper(II) sulfate [PMID 19549813]; coumarin [PMID 35688186]; coumestrol [PMID 19167446]; daidzein [PMID 27424125]; daidzein 7-O-beta-D-glucoside [PMID 27424125]; diallyl trisulfide [PMID 34995734].
KNSTRN is affected by dicrotophos [PMID 28302478]; formaldehyde [PMID 23649840]; genistein [PMID 27424125]; genistein 7-O-beta-D-glucoside [PMID 27424125]; glycitein [PMID 27424125]; glycitin [PMID 27424125]; ivermectin [PMID 32959892]; leflunomide [PMID 28988120]; methyl methanesulfonate [PMID 23649840, 26011545]; ozone [PMID 32699268]; palbociclib [PMID 22869556]; paracetamol [PMID 22230336]; potassium chromate [PMID 22079256]; rotenone [PMID 33512557]; sulforaphane [PMID 31838189]; sunitinib [PMID 31533062]; tebufenpyrad [PMID 33512557]; testosterone [PMID 21592394]; tunicamycin [PMID 29453283]; valproic acid [PMID 25979313, 29154799]; volatile organic compound [PMID 32699268].
KNSTRN is in a complex with G3BP1.